# ScrR regulon

Organism: Bifidobacterium angulatum DSM 20098
Source: RegPrecise 3
Regulator type: Transcription factor
Size: 3 genes in 1 operons
Method: comparative genomics reconstruction; positions are relative to the first gene's start codon

Regulated operons:
Operon scrP-scrT2-scrT1
  Sites: GTGTCGAACCGGTTCGACAC at -138 (score 6.8); GAATCGAACCGGTTCGATAG at -82 (score 6.5)
  scrP (BIFANG_00303): Sucrose phosphorylase (EC 2.4.1.7)
  scrT2 (BIFANG_00304): Sucrose permease, MFS family
  scrT1 (BIFANG_00305): Sucrose permease, MFS family

Biological process: Sucrose utilization
Effector: Sucrose
Regulator family: LacI
Regulator locus tag: BIFANG_00300
Regulog: ScrR - Bifidobacteriaceae
